D-glucarate degradation in Acinetobacter baumannii (strain AB0057)

Class: Carbohydrate acid metabolism

Sub-pathway: 2,5-dioxopentanoate from D-glucarate
Step 2 of 2: Probable 5-dehydro-4-deoxyglucarate dehydratase, gene AB57_1185, UniProt B7I9K0, EC 4.2.1.41
  5-dehydro-4-deoxy-D-glucarate + H(+) = 2,5-dioxopentanoate + CO2 + H2O [RHEA:24608]
  Evidence for the pathway: by sequence model
